Biphenyl degradation in Novosphingobium aromaticivorans (Sphingomonas aromaticivorans)

Class: Xenobiotic degradation

Member: 4-hydroxy-2-oxovalerate aldolase, gene bphF, UniProt O86013, EC 4.1.3.39
  (S)-4-hydroxy-2-oxopentanoate = acetaldehyde + pyruvate [RHEA:22624]
